Possible Homo sapiens genes, matched automatically to the figure's text: CNTF, BDNF, NGF, TRADD, SRC, LCK, SYK

Caption: NF-κB signaling pathways regulating neurite growth from cultured neurons.In the canonical pathway (a,b), activated IKKβ phosphorylates (P) IκBα at Ser32 and Ser36, leading to its ubiquitination and degradation by the proteasome, allowing the released p65/p50 dimer to translocate to the nucleus. IKKβ can also phosphorylate p65 at the Ser 536 residue, which switches NF-κB to a neurite growth-inhibitory function. Of the many extracellular signals that activate the canonical pathway, TNFα binding to tumor necrosis factor receptor-1 (TNFR1) is among the most extensively studied and is known to operate in sympathetic neurons with resultant p65 phosphorylation and axonal growth inhibition (a) . TNFR1 ligation results in receptor trimerization and the recruitment of several adapter proteins (TNFR1-associated death domain protein, TRADD; receptor interacting protein 1, RIP1; TNFR-associated factors, TRAF2 and TRAF5) and the IKK complex, which results in IKKβ phosphorylation by the participation of additional proteins recruited to the signaling complex (not shown). Canonical signaling without significant levels of phospho-S536–p65 facilitates BDNF-promoted axonal growth from nodose ganglion neurons during an E18–P1 developmental window (b) , although the upstream activators of this pathway have yet to be identified. In the TK-dependent pathway (c,d), IκBα is phosphorylated at Tyr42, resulting in its dissociation (with or without degradation) from the p65/p50 dimer and translocation of the latter to the nucleus, and subsequent enhancement of neurite growth. In nodose ganglion sensory neurons (c), binding of BDNF to TrkB during an E15 to E17 developmental window results in phosphorylation of IκBα by Src and Lrk , whereas CNTF signaling during perinatal development activates the tyrosine kinase SYK, which in turn phosphorylates IκBα, leading to its removal without proteasome-dependent degradation . In hippocampal neurons (d), binding of NGF to the p75NTR receptor results in PTPB1-dependent phosphorylation of IκBα by the tyrosine kinase Src .
Paper: Regulation of neural process growth, elaboration and structural plasticity by NF-κB. Humberto Gutierrez, et al. Trends Neurosci. 2011 Jun;34(6-4):316-325. PMC3115056, F1
Pathway figure: Regulation of neural process growth, elaboration and structural plasticity by NFKB
